# Coronene
KEGG compound C19375

## Properties
  Formula: C24H12
  Exact mass: 300.0939
  Mol weight: 300.35

## Cross-references
  CAS: 191-07-1
  PubChem: 124490047
